Organism: Homo sapiens
Source: HTRIdb
Content: experimentally verified transcription factor binding to human genes, grouped by technique and paper

Chromatin Immunoprecipitation, PMID 18759300 (1):
- COL2A1 (collagen type II alpha 1 chain)

Chromatin Immunoprecipitation, PMID 21169257 (1):
GLI1

Electrophoretic Mobility Shift Assay, PMID 11054669 (1):
- ASCL1 (achaete-scute family bHLH transcription factor 1)

Electrophoretic Mobility Shift Assay, PMID 15743775 (1):
PTGDS

Transcription factor: HES1 (hes family bHLH transcription factor 1)
